Peptidyl-diphthamide biosynthesis in Saccharolobus islandicus (strain L.S.2.15 / Lassen #1) (Sulfolobus islandicus)

Class: Protein modification

Member: Diphthine synthase, gene dphB (LS215_1360), UniProt C3MPQ5, EC 2.1.1.98
  2-[(3S)-amino-3-carboxypropyl]-L-histidyl-[translation elongation factor 2] + 3 S-adenosyl-L-methionine = diphthine-[translation elongation factor 2] + 3 S-adenosyl-L-homocysteine + 3 H(+) [RHEA:36415]
  Evidence for the pathway: by sequence model
